Glutathione
Tachysurus fulvidraco, Comparative Toxicogenomics Database, MeSH D005978

Effects on cell and tissue processes:
- [Mercuric Chloride results in increased positive regulation of glutathione biosynthetic process] which results in increased abundance of Glutathione, in Spleen (PMID 29380397)
- [Mercuric Chloride results in increased positive regulation of glutathione biosynthetic process] which results in increased abundance of Glutathione, in Head Kidney (PMID 29380397)
